Caption: Involvement of glucose, fructose, and amino acids in the enzymatic processes, producing reactive carbonyl species (RCS) and advanced glycation end products (AGEs). Glycolysis: Glucose enters glycolytic pathway, where such RCS as methylglyoxal can be generated at the stage of triosephosphate isomerase reaction. Polyol pathway: Glucose, entering polyol (sorbitol) pathway, is first reduced to sorbitol by aldose reductase and then oxidized to fructose by sorbitol dehydrogenase. Fructose can subsequently be converted to such RCS as 3-deoxyglucosone either through fructose dehydration or via reaction catalyzed by fructose-3-phosphokinase. Amino acid oxidation: Serine and threonine are oxidized by myeloperoxidase to form such RCS as glycolaldehyde and acrolein, respectively
Paper: Balancing the dual nature of glycotoxins: interplay of diet, digestion, and gut microbiome. Halyna Semchyshyn, et al. Front Nutr. 2025 Nov 28;12(NA). PMC12698463, F2
Pathway figure: Involvement of glucose, fructose, and amino acids in the enzymatic processes, producing reactive carbonyl species (RCS) and advanced glycation end products (AGEs)
